1-(9Z,12Z-octadecadienoyl)-N-acetylsphing-4-enine (cpd40682) in ModelSEED biochemistry

formula C38H69NO4, charge 0; SMILES CCCCC/C=C\C/C=C\CCCCCCCC(=O)OC[C@H](NC(C)=O)[C@H](O)/C=C/CCCCCCCCCCCCC; InChIKey GGAKJIWSJJGHDP-HLWMWBLXSA-N

Synonyms: (2S,3R,4E)-2-acetamido-3-hydroxyoctadec-4-en-1-yl (9Z,12Z)-octadeca-9,12-dienoate; 1-18:2(omega-6)-NAS; 1-O-[(9Z,12Z)-octadecadienoyl]-N-acetylsphingosine; 1-linoleoyl-N-acetylsphingosine

ChEBI 76086

Formed in:
- 1-16:0-2-18:2-phosphatidylcholine + N-(acetyl)-sphing-4-enine <=> 1-Palmitoylglycerophosphocholine + 1-(9Z,12Z-octadecadienoyl)-N-acetylsphing-4-enine (rxn50882)
- 1-16:0-2-18:2-phosphatidylethanolamine + N-(acetyl)-sphing-4-enine <=> 1-16:0-lysoPE + 1-(9Z,12Z-octadecadienoyl)-N-acetylsphing-4-enine (rxn50889)
- 1-18:0-2-18:2-phosphatidylcholine + N-(acetyl)-sphing-4-enine <=> 1-18:0-lysoPC + 1-(9Z,12Z-octadecadienoyl)-N-acetylsphing-4-enine (rxn54221)